Pathway: phosphatidylethanolamine biosynthesis
Organism: Bacillus cereus (strain AH820)

Class: Phospholipid metabolism

Sub-pathway: phosphatidylethanolamine from CDP-diacylglycerol
Step 2 of 2: Phosphatidylserine decarboxylase proenzyme, gene psd (BCAH820_4360), UniProt B7JNX0, EC 4.1.1.65
  a 1,2-diacyl-sn-glycero-3-phospho-L-serine + H(+) = a 1,2-diacyl-sn-glycero-3-phosphoethanolamine + CO2 [RHEA:20828]
  Cofactors: pyruvate
  Location: Cell membrane; Peripheral membrane protein
  Evidence for the pathway: by sequence model
